SynGO synapse annotation of Usp46
Organism: Rattus norvegicus
Type: Gene Ontology causal activity model
Rationale: Fig.1: "UPS46 synaptic distribution and developmental expression" - " In 2-week-old cultured rat hippocampal neurons, USP46 was labeled with specific antibodies together with AMPAR GluA1 subunits, or with a postsynaptic marker protein PSD-95. USP46 showed a punctate distribution pattern and was mostly co-localized with GluA1 or PSD95, indicating synaptic localization (Fig. 1a and b)." - "Consistent with immunostaining results, western blots revealed that, similar to the known synaptic proteins including GluA1 and PSD95, USP46 was enriched in the synaptosomal P2 fractions compared with the lysates (Fig. 1c).". Experimental description: - "Primary cultured cortical and hippocampal neurons were prepared from embryonic day 18 rat embryos as previously described (Hou et al. 2008)." - "Cortical tissue dissected from adult rat brains was ...."

Annotated activities:
1. activity of Usp46 [cell fractionation, cell-based assay, immunodetection assay, qualitative western immunoblotting, wide-field fluorescence microscopy: PMID 26077708]
   occurs in: synapse (part of glutamatergic synapse (part of hippocampal formation)) [PMID 26077708]

Gene products: Usp46